MNXR133477: alcohol dehydrogenase [NAD(P)+]

Reaction: hexan-1-ol + NADP(+) = H(+) + NADPH + hexanal
Mass and charge balanced.
Compounds:
- hexan-1-ol (MNXM18358; chebi:87393), C6H14O, charge 0, SMILES CCCCCCO
- NADP(+) (MNXM5; chebi:58349), C21H25N7O17P3, charge -3, SMILES NC(=O)C1=CC=C[N+]([C@@H]2O[C@H](COP(=O)([O-])OP(=O)([O-])OC[C@H]3O[C@@H](N4C=NC5=C4N=CN=C5N)[C@H](OP(=O)([O-])[O-])[C@@H]3O)[C@@H](O)[C@H]2O)=C1
- H(+) (MNXM1; mnx:PROTON), H, charge 1, SMILES [H+]
- NADPH (MNXM738702; chebi:57783), C21H26N7O17P3, charge -4, SMILES NC(=O)C1=CN([C@@H]2O[C@H](COP(=O)([O-])OP(=O)([O-])OC[C@H]3O[C@@H](N4C=NC5=C4N=CN=C5N)[C@H](OP(=O)([O-])[O-])[C@@H]3O)[C@@H](O)[C@H]2O)C=CC1
- hexanal (MNXM8718; chebi:88528), C6H12O, charge 0, SMILES CCCCCC=O
EC numbers: 1.1.1.2 (alcohol dehydrogenase (NADP(+))); 1.1.1.21 (aldose reductase); 1.1.1.71 (alcohol dehydrogenase [NAD(P)(+)])

The same reaction in each source database:
- Rhea 58404: hexan-1-ol + NADP(+) = hexanal + NADPH + H(+)
- SABIO-RK 7789: H+ + NADPH + Hexanal = NADP+ + 1-Hexanol
- ModelSEED rxn36321 (alcohol dehydrogenase [NAD(P)+]; ALCOHOL-DEHYDROGENASE-NADP+-RXN.c.metaexp.HEXANAL_HEXANOL-CMPD_NADP_NADPH; alcohol dehydrogenase [NAD(P)]; alcohol:NAD(P)+ oxidoreductase; aldehyde reductase (NADPH/NADH); retinal reductase): NADP + hexanol = NADPH + H+ + hexanal
